# Glycine transport in neuron
KEGG network element N01906, Homo sapiens
Type: Reference

## Definition
Glycine(extracellular) -- SLC6A5/9 -> Glycine(cyto) -- SLC32A1 -> Glycine(vesicular)

## Steps
1. Glycine(extracellular) (Glycine) is converted or moved to Glycine(cyto) (Glycine) by SLC6A5/9 (SLC6A5, SLC6A9).
2. Glycine(cyto) is converted or moved to Glycine(vesicular) (Glycine) by SLC32A1.

## Metabolites
Glycine (C00037)

## Genes
SLC6A5; solute carrier family 6 member 5 (GeneID 9152)
SLC6A9; solute carrier family 6 member 9 (GeneID 6536)
SLC32A1; solute carrier family 32 member 1 (GeneID 140679)

## Network maps
Neuroactive ligand signaling (nt06544)

## Pathways
Neuroactive ligand signaling (hsa04082)

## References
Shimizu-Okabe C et al. Developmental Formation of the GABAergic and Glycinergic Networks in the Mouse Spinal Cord. Int J Mol Sci 23:ijms23020834 (2022) doi:10.3390/ijms23020834
Harvey RJ and Yee BK. Glycine transporters as novel therapeutic targets in schizophrenia, alcohol dependence and pain. Nat Rev Drug Discov 12:866-85 (2013) doi:10.1038/nrd3893
Supplisson S and Roux MJ. Why glycine transporters have different stoichiometries. FEBS Lett 529:93-101 (2002) doi:10.1016/s0014-5793(02)03251-9
Harvey RJ et al. A critical role for glycine transporters in hyperexcitability disorders. Front Mol Neurosci 1:1 (2008) doi:10.3389/neuro.02.001.2008
